metolachlor
Xenopus laevis, Comparative Toxicogenomics Database, MeSH C051786

Interactions in context:
- metolachlor inhibits the reaction [[6-fluorotestosterone co-treated with Norgestrel] binds to and results in increased activity of AR.L protein] (PMID 33049310)
- metolachlor binds to and results in increased activity of ESR1.L protein (PMID 33049310)
- metolachlor binds to and results in increased activity of ESR2.L protein (PMID 33049310)
